Ortholog: podoplanin
KEGG ortholog K16778
Symbol: PDPN

[Functional classification]
- KEGG Orthology (KO) > Brite Hierarchies > Protein families: genetic information processing > Chromosome and associated proteins
- Chromosome and associated proteins > Eukaryotic type > Centrosome formation proteins > Other centriole associated proteins

[Genes in model organisms]
- Homo sapiens (human): PDPN
- Mus musculus (house mouse): Pdpn
- Rattus norvegicus (rat): Pdpn

[References]
- Navarro A et al. Polarized migration of lymphatic endothelial cells is critically dependent on podoplanin regulation of Cdc42. Am J Physiol Lung Cell Mol Physiol 300:L32-42 (2011) doi:10.1152/ajplung.00171.2010
- Boucherot A et al. Cloning and expression of the mouse glomerular podoplanin homologue gp38P. Nephrol Dial Transplant 17:978-84 (2002) doi:10.1093/ndt/17.6.978
